# Znrf1 (zinc and ring finger 1)

Organism: Mus musculus
Source: PhosphoSitePlus regulatory sites

Modified sites with a known effect (1):
- Y103 phosphorylation: TYAHGNGyQETGGGH | function: ubiquitination; enzymatic activity, induced | process: apoptosis, induced; transcription, induced; signaling pathway regulation | note: ZNFR1-dependent Akt ubiquitination, Wallerian degeneration; induces TLR3 polyubiquitination and signaling | PMID 26572622; 37158982

Protein type: EC 6.3.2.-; EC 6.3.2.19; Ligase; UBIQUITIN LIGASE; Ubiquitin conjugating system; Ubiquitin ligase
UniProt: Q91V17
